Malondialdehyde (part 5 of 5)
Homo sapiens, Comparative Toxicogenomics Database, MeSH D008315

- [Pyruvaldehyde results in increased lipid oxidation] which results in increased abundance of Malondialdehyde, in Neural Stem Cells, Cell Line, Tumor (PMID 35985417)
- qidan inhibits the reaction [[Oleic Acid results in increased lipid oxidation] which results in increased abundance of Malondialdehyde], in Hep G2 Cells (PMID 36592823)
- [Quercetin results in increased lipid oxidation] which results in increased abundance of Malondialdehyde, in Tongue, Cell Line, Tumor (PMID 40009568)
- Quinic Acid analog inhibits the reaction [[Hydrogen Peroxide results in increased lipid oxidation] which results in increased abundance of Malondialdehyde], in K562 Cells (PMID 21751221)
- [Reactive Oxygen Species results in increased lipid oxidation] which results in increased abundance of Malondialdehyde, in Hep G2 Cells (PMID 26884717)
- Resveratrol inhibits the reaction [[Glucose results in increased lipid oxidation] which results in increased abundance of Malondialdehyde], in Human Umbilical Vein Endothelial Cells (PMID 26188290)
- [Rotenone results in increased lipid oxidation] which results in increased abundance of Malondialdehyde, in Neural Stem Cells, Cell Line, Tumor (PMID 31408661)
- RSL3 compound promotes the reaction [[darolutamide results in increased lipid oxidation] which results in increased abundance of Malondialdehyde], in Prostate, Cell Line, Tumor (PMID 39309439)
- [RSL3 compound results in increased lipid oxidation] which results in increased abundance of Malondialdehyde, in Prostate, Cell Line, Tumor (PMID 39309439)
- [RSL3 compound results in increased lipid oxidation] which results in increased abundance of Malondialdehyde, in Tongue, Cell Line, Tumor (PMID 40009568)
- Rutin inhibits the reaction [[Hydrogen Peroxide results in increased lipid oxidation] which results in increased abundance of Malondialdehyde], in Jurkat Cells (PMID 38555047)
- [S-(1,2-dichlorovinyl)cysteine results in increased lipid oxidation] which results in increased abundance of Malondialdehyde, in Trophoblasts, Cell Line, Transformed (PMID 29129777)
- salvianolic acid A inhibits the reaction [[[sodium arsenite results in increased abundance of Arsenic] which results in increased lipid oxidation] which results in increased abundance of Malondialdehyde], in Kidney, Cell Line, Transformed (PMID 37879473)
- salvin inhibits the reaction [[Acrylamide results in increased lipid oxidation] which results in increased abundance of Malondialdehyde], in Retinal Pigment Epithelium, Cell Line (PMID 28159594)
- salvin inhibits the reaction [[Paraquat results in increased lipid oxidation] which results in increased abundance of Malondialdehyde], in Neural Stem Cells, Cell Line, Tumor, Submitochondrial Particles (PMID 26686574)
- SB 203580 inhibits the reaction [[4-vinyl-2,6-dimethoxyphenol results in increased lipid oxidation] which results in increased abundance of Malondialdehyde], in HeLa Cells (PMID 30653946)
- scutellarin inhibits the reaction [[[cobaltous chloride co-treated with Glucose] results in increased lipid oxidation] which results in increased abundance of Malondialdehyde], in Retina, Endothelial Cells, Cells, Cultured (PMID 25192544)
- [shogaol results in increased lipid oxidation] which results in increased abundance of Malondialdehyde, in Uterus, Cell Line, Tumor (PMID 36341865)
- [Silver results in increased lipid oxidation] which results in increased abundance of Malondialdehyde, in Lung, Cell Line, Tumor (PMID 23804405)
- Silybin inhibits the reaction [[Acetaldehyde results in increased lipid oxidation] which results in increased abundance of Malondialdehyde], in Hep G2 Cells (PMID 35595033)
- Silybin inhibits the reaction [[Acetaldehyde results in increased lipid oxidation] which results in increased abundance of Malondialdehyde], in Hepatocytes, Cell Line (PMID 35595033)
- Silybin inhibits the reaction [[Ethanol results in increased lipid oxidation] which results in increased abundance of Malondialdehyde], in Hep G2 Cells (PMID 35595033)
- Silybin inhibits the reaction [[Ethanol results in increased lipid oxidation] which results in increased abundance of Malondialdehyde], in Hepatocytes, Cell Line (PMID 35595033)
- Simvastatin inhibits the reaction [[1-Methyl-4-phenylpyridinium results in increased lipid oxidation] which results in increased abundance of Malondialdehyde], in Neural Stem Cells, Cell Line, Tumor (PMID 30513525)
- [sinpeinine A results in increased lipid oxidation] which results in increased abundance of Malondialdehyde, in HT29 Cells (PMID 39551424)
- [sinpeinine A results in increased lipid oxidation] which results in increased abundance of Malondialdehyde, in HCT116 Cells (PMID 39551424)
- Sirolimus inhibits the reaction [[2,2'-azobis(2-amidinopropane) results in increased lipid oxidation] which results in increased abundance of Malondialdehyde], in Skin, Melanocytes, Cell Line, Tumor (PMID 30555576)
- SIRT1 protein promotes the reaction [Genistein inhibits the reaction [[malondialdehyde-low density lipoprotein, human results in increased lipid oxidation] which results in increased abundance of Malondialdehyde]], in Human Umbilical Vein Endothelial Cells, Cells, Cultured (PMID 28688900)
- SIRT3 protein promotes the reaction [[RSL3 compound results in increased lipid oxidation] which results in increased abundance of Malondialdehyde], in Tongue, Cell Line, Tumor (PMID 40009568)
- [SIRT3 protein results in increased lipid oxidation] which results in increased abundance of Malondialdehyde, in Tongue, Cell Line, Tumor (PMID 40009568)
- SLC7A11 protein inhibits the reaction [[Firemaster BP-6 results in increased lipid oxidation] which results in increased abundance of Malondialdehyde], in Liver, Cell Line, Transformed (PMID 39934342)
- [sodium arsenite results in increased abundance of Arsenic] promotes the reaction [[2,2',4,4'-tetrabromodiphenyl ether results in increased lipid oxidation] which results in increased abundance of Malondialdehyde], in Liver, Cell Line, Transformed (PMID 39922519)
- [[sodium arsenite results in increased abundance of Arsenic] which results in increased lipid oxidation] which results in increased abundance of Malondialdehyde, in Human Umbilical Vein Endothelial Cells (PMID 36669534)
- [[sodium arsenite results in increased abundance of Arsenic] which results in increased lipid oxidation] which results in increased abundance of Malondialdehyde, in Kidney, Cell Line, Transformed (PMID 37879473)
- [sodium arsenite results in increased lipid oxidation] which results in increased abundance of Malondialdehyde, in Bronchi, Epithelial Cells, Cell Line, Transformed (PMID 27774770, 33388378)
- [sodium arsenite results in increased lipid oxidation] which results in increased abundance of Malondialdehyde, in Erythrocytes (PMID 29732668)
- [sodium arsenite results in increased lipid oxidation] which results in increased abundance of Malondialdehyde, in THP-1 Cells, Macrophages (PMID 31150806)
- [sodium arsenite results in increased lipid oxidation] which results in increased abundance of Malondialdehyde, in HaCaT Cells (PMID 26409248)
- [sodium bisulfide results in increased abundance of Hydrogen Sulfide] inhibits the reaction [[beryllium sulfate results in increased lipid oxidation] which results in increased abundance of Malondialdehyde], in Bronchi, Epithelial Cells, Cell Line, Transformed (PMID 36843388)
- [Sodium Fluoride results in increased lipid oxidation] which results in increased abundance of Malondialdehyde, in Umbilical Veins, Human Umbilical Vein Endothelial Cells, Cells, Cultured (PMID 27750169)
- [Sodium Nitrite results in increased lipid oxidation] which results in increased abundance of Malondialdehyde, in Erythrocytes (PMID 26231821)
- [Sorafenib results in increased lipid oxidation] which results in increased abundance of Malondialdehyde, in Tongue, Cell Line, Tumor (PMID 40009568)
- SOX6 protein inhibits the reaction [MIR142 inhibits the reaction [[Glucose results in increased lipid oxidation] which results in increased abundance of Malondialdehyde]], in Kidney Tubules, Proximal, Cell Line (PMID 38124441)
- [SREBF1 protein affects lipid oxidation] which affects the abundance of Malondialdehyde, in Prostate, Cell Line, Tumor (PMID 39309439)
- SREBF1 protein affects the reaction [[AR protein results in increased lipid oxidation] which affects the abundance of Malondialdehyde], in Prostate, Cell Line, Tumor (PMID 39309439)
- SREBF1 protein affects the reaction [[erastin results in increased lipid oxidation] which results in increased abundance of Malondialdehyde], in Prostate, Cell Line, Tumor (PMID 39309439)
- sulforaphane inhibits the reaction [[sodium arsenite results in increased lipid oxidation] which results in increased abundance of Malondialdehyde], in Bronchi, Epithelial Cells, Cell Line, Transformed (PMID 27774770)
- sulforaphane inhibits the reaction [[[Tobacco Smoke Pollution co-treated with Particulate Matter] results in increased lipid oxidation] which results in increased abundance of Malondialdehyde], in Bronchi, Epithelial Cells, Cell Line, Transformed (PMID 32387680)
- sulforaphane metabolite inhibits the reaction [[[Tobacco Smoke Pollution co-treated with Particulate Matter] results in increased lipid oxidation] which results in increased abundance of Malondialdehyde], in Bronchi, Epithelial Cells, Cell Line, Transformed (PMID 32387680)
- swietenine inhibits the reaction [[Glucose results in increased lipid oxidation] which results in increased abundance of Malondialdehyde], in Mesangial Cells (PMID 36066211)
- [Tamoxifen results in increased lipid oxidation] which results in increased abundance of Malondialdehyde, in MCF-7 Cells (PMID 38779996)
- TAOK1 mRNA alternative form affects the reaction [[Glucose results in increased lipid oxidation] which results in increased abundance of Malondialdehyde], in Kidney Tubules, Proximal, Cell Line (PMID 38124441)
- taxifolin inhibits the reaction [[Hydrogen Peroxide results in increased lipid oxidation] which results in increased abundance of Malondialdehyde], in Trophoblasts, Cell Line (PMID 38574953)
- Telmisartan inhibits the reaction [[Glucose results in increased lipid oxidation] which results in increased abundance of Malondialdehyde], in Kidney Glomerulus, Endothelial Cells (PMID 34464088)
- TERT protein inhibits the reaction [[[Glucose co-treated with Palmitic Acid] results in increased lipid oxidation] which results in increased abundance of Malondialdehyde], in Kidney Tubules, Proximal, Cell Line, Transformed (PMID 39265716)
- TET1 protein inhibits the reaction [[sodium arsenite results in increased lipid oxidation] which results in increased abundance of Malondialdehyde], in Bronchi, Epithelial Cells, Cell Line, Transformed (PMID 33388378)
- TET2 protein inhibits the reaction [[sodium arsenite results in increased lipid oxidation] which results in increased abundance of Malondialdehyde], in Bronchi, Epithelial Cells, Cell Line, Transformed (PMID 33388378)
- [tetrabromobisphenol A results in increased lipid oxidation] which results in increased abundance of Malondialdehyde, in Hepatocytes, Cell Line (PMID 30951941)
- [tetrabromobisphenol A results in increased lipid oxidation] which results in increased abundance of Malondialdehyde, in A549 Cells (PMID 30098271)
- tetrahydro-N, N-dimethyl-2,2-diphenyl-3-furanmethanamine hydrochloride inhibits the reaction [[ochratoxin A results in increased lipid oxidation] which results in increased abundance of Malondialdehyde], in Kidney Tubules, Proximal, Cell Line, Tumor (PMID 38896176)
- [tetrahydro-N, N-dimethyl-2,2-diphenyl-3-furanmethanamine hydrochloride results in decreased lipid oxidation] which results in decreased abundance of Malondialdehyde, in Kidney Tubules, Proximal, Cell Line, Tumor (PMID 38896176)
- tetramethylpyrazine inhibits the reaction [[Iron-Dextran Complex results in increased lipid oxidation] which results in increased abundance of Malondialdehyde], in Human Umbilical Vein Endothelial Cells (PMID 32135237)
- [Thiazoles binds to indoline] promotes the reaction [[1,3-dichloro-2-propanol results in increased lipid oxidation] which results in increased abundance of Malondialdehyde], in Hep G2 Cells (PMID 35870111)
- Thimerosal promotes the reaction [[Aluminum Hydroxide results in increased lipid oxidation] which results in increased abundance of Malondialdehyde], in Neurons, Cell Line, Tumor (PMID 36411272)
- [titanium dioxide results in increased lipid oxidation] which results in increased abundance of Malondialdehyde, in Hepatocytes, Cell Line, Tumor (PMID 30098274)
- TLR4 protein inhibits the reaction [alpinetin inhibits the reaction [[IL1B protein results in increased lipid oxidation] which results in increased abundance of Malondialdehyde]], in Nucleus Pulposus, Cells, Cultured (PMID 39322069)
- [[Tobacco Smoke Pollution co-treated with Particulate Matter] results in increased lipid oxidation] which results in increased abundance of Malondialdehyde, in Bronchi, Epithelial Cells, Cell Line, Transformed (PMID 32387680)
- [Tobacco Smoke Pollution results in increased lipid oxidation] which results in increased abundance of Malondialdehyde, in Urine (PMID 25447457)
- Tolterodine Tartrate inhibits the reaction [[Lipopolysaccharides results in increased lipid oxidation] which results in increased abundance of Malondialdehyde], in Urinary Bladder, Epithelial Cells, Cell Line, Tumor (PMID 37702107)
- [triflumuron results in increased lipid oxidation] which results in increased abundance of Malondialdehyde, in HCT116 Cells (PMID 32312157)
- [triptolide results in increased lipid oxidation] which results in increased abundance of Malondialdehyde, in Hepatocytes, Cell Line, Transformed (PMID 34758665)
- TRPM7 protein inhibits the reaction [MIR17 inhibits the reaction [[Lipopolysaccharides affects lipid oxidation] which results in increased abundance of Malondialdehyde]], in Kidney Tubules, Proximal, Cell Line, Transformed (PMID 37483096)
- [[TVB-3664 co-treated with trametinib co-treated with Arsenic Trioxide] results in increased lipid oxidation] which results in increased abundance of Malondialdehyde, in Melanocytes, Cell Line, Tumor (PMID 37072838)
- U 0126 inhibits the reaction [[4-vinyl-2,6-dimethoxyphenol results in increased lipid oxidation] which results in increased abundance of Malondialdehyde], in HeLa Cells (PMID 30653946)
- USP18 protein inhibits the reaction [[Lipopolysaccharides results in increased lipid oxidation] which results in increased abundance of Malondialdehyde], in Lung, Microvessels, Endothelial Cells, Cells, Cultured (PMID 33930521)
- [Vancomycin results in increased lipid oxidation] which results in increased abundance of Malondialdehyde, in Kidney Tubules, Proximal, Cell Line, Transformed (PMID 28549670)
- Vitamin E inhibits the reaction [[1-Methyl-4-phenylpyridinium results in increased lipid oxidation] which results in increased abundance of Malondialdehyde], in Neural Stem Cells, Cell Line, Tumor (PMID 30513525)
- Vitamin E inhibits the reaction [[Hydrogen Peroxide results in increased lipid oxidation] which results in increased abundance of Malondialdehyde], in Caco-2 Cells (PMID 29854080)
- WWTR1 protein affects the reaction [[bisphenol A results in increased lipid oxidation] which results in increased abundance of Malondialdehyde], in Trophoblasts, Cell Line, Transformed (PMID 38326183)
- YAP1 protein affects the reaction [[bisphenol A results in increased lipid oxidation] which results in increased abundance of Malondialdehyde], in Trophoblasts, Cell Line, Transformed (PMID 38326183)
- YY1 protein inhibits the reaction [jujuboside A inhibits the reaction [[[Glucose co-treated with Fatty Acids, Nonesterified] results in increased lipid oxidation] which results in increased abundance of Malondialdehyde]], in Hep G2 Cells (PMID 39059604)
- ZNF644 mRNA alternative form inhibits the reaction [MIR335 mRNA inhibits the reaction [[Lipopolysaccharides results in increased lipid oxidation] which results in increased abundance of Malondialdehyde]], in Kidney Tubules, Proximal, Cell Line, Transformed (PMID 36052886)
- ZNF644 mRNA alternative form promotes the reaction [[Lipopolysaccharides results in increased lipid oxidation] which results in increased abundance of Malondialdehyde], in Kidney Tubules, Proximal, Cell Line, Transformed (PMID 36052886)
- [Acetaminophen results in increased membrane lipid catabolic process] which results in increased abundance of Malondialdehyde, in Hep G2 Cells (PMID 26801986)
- Acetylcysteine inhibits the reaction [[Acetaminophen results in increased membrane lipid catabolic process] which results in increased abundance of Malondialdehyde], in Hep G2 Cells (PMID 26801986)
- [Aluminum results in increased membrane lipid catabolic process] which results in increased abundance of Malondialdehyde, in Fetal Blood, Serum (PMID 30031113)
- [Cadmium results in increased membrane lipid catabolic process] which results in increased abundance of Malondialdehyde, in Semen, Spermatozoa (PMID 32976933)
- carvacrol inhibits the reaction [[Acetaminophen results in increased membrane lipid catabolic process] which results in increased abundance of Malondialdehyde], in Hep G2 Cells (PMID 26801986)
- [Cyclosporine results in increased membrane lipid catabolic process] which results in increased chemical synthesis of Malondialdehyde, in Microsomes, Liver (PMID 2018556)
- [Lead results in increased membrane lipid catabolic process] which results in increased abundance of Malondialdehyde, in Fetal Blood, Serum (PMID 30031113)
- [Lead results in increased membrane lipid catabolic process] which results in increased abundance of Malondialdehyde, in Semen, Spermatozoa (PMID 32976933)
- [Tetrachloroethylene results in increased membrane lipid catabolic process] which results in increased abundance of Malondialdehyde, in B-Lymphocytes (PMID 35156261)
- Thymol inhibits the reaction [[Acetaminophen results in increased membrane lipid catabolic process] which results in increased abundance of Malondialdehyde], in Hep G2 Cells (PMID 26801986)
- [[Vehicle Emissions results in increased abundance of Air Pollutants] which affects metabolic process] which results in decreased abundance of Malondialdehyde, in Urine (PMID 38136241)
- Malondialdehyde results in increased negative regulation of cell population proliferation, in Fetus, Lung, Fibroblasts, Cells, Cultured (PMID 30658077)
- Malondialdehyde results in increased negative regulation of cell population proliferation, in Fetus, Lung, Fibroblasts, Cell Line, Transformed (PMID 30658077)
- [[Tretinoin co-treated with BDNF protein] results in increased neuron development] which results in increased abundance of Malondialdehyde, in Cell Line, Tumor, Neurons (PMID 39275926)
- Malondialdehyde results in increased positive regulation of cell death, in Kidney Tubules, Proximal, Epithelial Cells, Cell Line (PMID 28760545)
- BGN mRNA alternative form inhibits the reaction [[erastin results in increased positive regulation of ferroptosis] which results in increased abundance of Malondialdehyde], in Mammary Glands, Human, Cell Line, Tumor, Heterografts (PMID 35234341)
- [erastin results in increased positive regulation of ferroptosis] which results in increased abundance of Malondialdehyde, in Mammary Glands, Human, Cell Line, Tumor, Heterografts (PMID 35234341)
- [[Air Pollutants results in increased abundance of Malondialdehyde] which results in increased positive regulation of interleukin-8 production] which results in increased secretion of CXCL8 protein, in Nasal Cavity (PMID 18234317)
- Malondialdehyde results in increased positive regulation of protein import into nucleus, in Fetus, Lung, Fibroblasts, Cells, Cultured (PMID 30658077)
- Malondialdehyde results in increased positive regulation of protein import into nucleus, in Fetus, Lung, Fibroblasts, Cell Line, Transformed (PMID 30658077)
- [Malondialdehyde results in increased positive regulation of protein import into nucleus] which affects the localization of TP53 protein, in Fetus, Lung, Fibroblasts, Cells, Cultured (PMID 30658077)
- [Malondialdehyde results in increased positive regulation of protein import into nucleus] which affects the localization of TP53 protein, in Fetus, Lung, Fibroblasts, Cell Line, Transformed (PMID 30658077)
- Acetylcysteine inhibits the reaction [[bisphenol A results in increased positive regulation of reactive oxygen species biosynthetic process] which results in increased abundance of Malondialdehyde], in Placenta, Cell Line (PMID 37944787)
- Acetylcysteine inhibits the reaction [[bisphenol S results in increased positive regulation of reactive oxygen species biosynthetic process] which results in increased abundance of Malondialdehyde], in Placenta, Cell Line (PMID 37944787)
- [bisphenol A results in increased positive regulation of reactive oxygen species biosynthetic process] which results in increased abundance of Malondialdehyde, in Placenta, Cell Line (PMID 37944787)
- [bisphenol S results in increased positive regulation of reactive oxygen species biosynthetic process] which results in increased abundance of Malondialdehyde, in Placenta, Cell Line (PMID 37944787)
- Cannabidiol inhibits the reaction [[perfluorooctane sulfonic acid results in increased positive regulation of reactive oxygen species biosynthetic process] which results in increased abundance of Malondialdehyde], in HEK293 Cells (PMID 36988283)
- Malondialdehyde results in decreased positive regulation of wound healing, spreading of epidermal cells, in Kidney Tubules, Proximal, Epithelial Cells, Cell Line (PMID 28760545)
- [Hydrogen Peroxide results in increased reactive oxygen species biosynthetic process] which results in increased abundance of Malondialdehyde, in Neurons, Cell Line, Tumor (PMID 31306736)
- [Hydrogen Peroxide results in increased reactive oxygen species biosynthetic process] which results in increased abundance of Malondialdehyde, in Neurons, Cell Line, Tumor, Mitochondrial Membranes (PMID 31306736)
- kahweol inhibits the reaction [[Hydrogen Peroxide results in increased reactive oxygen species biosynthetic process] which results in increased abundance of Malondialdehyde], in Neurons, Cell Line, Tumor (PMID 31306736)
- kahweol inhibits the reaction [[Hydrogen Peroxide results in increased reactive oxygen species biosynthetic process] which results in increased abundance of Malondialdehyde], in Neurons, Cell Line, Tumor, Mitochondrial Membranes (PMID 31306736)
- [7,8-Dihydro-7,8-dihydroxybenzo(a)pyrene 9,10-oxide affects reactive oxygen species metabolic process] which results in increased abundance of Malondialdehyde, in Neurons, Cell Line, Tumor (PMID 36450496)
- alpha-Tocopherol inhibits the reaction [[Hydrogen Peroxide affects reactive oxygen species metabolic process] which results in increased abundance of Malondialdehyde], in HaCaT Cells, Intracellular Space (PMID 36058301)
- [[Deferoxamine co-treated with 7,8-Dihydro-7,8-dihydroxybenzo(a)pyrene 9,10-oxide] affects reactive oxygen species metabolic process] which results in increased abundance of Malondialdehyde, in Neurons, Cell Line, Tumor (PMID 36450496)
- Deferoxamine inhibits the reaction [[7,8-Dihydro-7,8-dihydroxybenzo(a)pyrene 9,10-oxide affects reactive oxygen species metabolic process] which results in increased abundance of Malondialdehyde], in Neurons, Cell Line, Tumor (PMID 36450496)
- dendrobine inhibits the reaction [[Hydrogen Peroxide affects reactive oxygen species metabolic process] which results in increased abundance of Malondialdehyde], in HaCaT Cells, Intracellular Space (PMID 36058301)
- ferrostatin-1 inhibits the reaction [[7,8-Dihydro-7,8-dihydroxybenzo(a)pyrene 9,10-oxide affects reactive oxygen species metabolic process] which results in increased abundance of Malondialdehyde], in Neurons, Cell Line, Tumor (PMID 36450496)
- [Hydrogen Peroxide affects reactive oxygen species metabolic process] which results in increased abundance of Malondialdehyde, in HaCaT Cells, Intracellular Space (PMID 36058301)
- [Ivermectin results in increased reactive oxygen species metabolic process] which results in increased abundance of Malondialdehyde, in Bone and Bones, Cell Line, Tumor (PMID 36503300)
- [Air Pollutants results in increased abundance of Malondialdehyde] which results in decreased respiratory system process, in Lung (PMID 18234317)
- [ethyl-p-hydroxybenzoate results in increased response to stress] which results in increased abundance of Malondialdehyde, in Urine (PMID 23727995)
- [methylparaben results in increased response to stress] which results in increased abundance of Malondialdehyde, in Urine (PMID 23727995)
